Alendronate
Danio rerio, Comparative Toxicogenomics Database, MeSH D019386

Interactions in context:
- Alendronate inhibits the reaction [Dexamethasone results in decreased expression of ALPL mRNA] (PMID 38442791)
- Alendronate inhibits the reaction [Dexamethasone results in decreased expression of AXIN2 mRNA] (PMID 38442791)
- Alendronate inhibits the reaction [Dexamethasone results in decreased expression of BGLAP mRNA] (PMID 38442791)
- Alendronate inhibits the reaction [Dexamethasone results in decreased expression of BMP4 mRNA] (PMID 38442791)
- Alendronate promotes the reaction [Dexamethasone results in decreased expression of COL1A1A mRNA] (PMID 38442791)
- Alendronate promotes the reaction [Dexamethasone results in decreased expression of CTNNB1 mRNA] (PMID 38442791)
- Alendronate inhibits the reaction [Dexamethasone results in decreased expression of CTSK mRNA] (PMID 38442791)
- Alendronate inhibits the reaction [Dexamethasone results in decreased expression of LEF1 mRNA] (PMID 38442791)
- Alendronate inhibits the reaction [Dexamethasone results in decreased expression of RUNX2A mRNA] (PMID 38442791)
- Alendronate inhibits the reaction [Dexamethasone results in decreased expression of SHHA mRNA] (PMID 38442791)
- Alendronate inhibits the reaction [Dexamethasone results in decreased expression of SP7 mRNA] (PMID 38442791)

Effects on cell and tissue processes:
- Alendronate inhibits the reaction [Dexamethasone results in decreased bone mineralization], in Notochord (PMID 38442791)
